Caption: The changes in expression of genes of the carotenoid biosynthetic pathway during ripening of goji fruit. The black background indicates that the substance can be detected in N1 and N1Y fruits. The font color represents the substance color
Paper: Transcriptomics and Metabolomics Reveal the Critical Genes of Carotenoid Biosynthesis and Color Formation of Goji (Lycium barbarum L.) Fruit Ripening. Feng Wei, et al. Plants (Basel). 2023 Aug;12(15). PMC10421014, F5
Pathway figure: Changes in expression of genes of the carotenoid biosynthetic pathway during ripening of goji fruit
